CLB4 (SGD:S000004200)
GO-CAM causal activity model. Organism: Saccharomyces cerevisiae S288C.

Annotated activities:
- CLB4 has cyclin-dependent protein serine/threonine kinase regulator activity [mutant phenotype: PMID 8455600]
- CLB4 acts in positive regulation of mitotic spindle pole body separation [genetic interaction: PMID 11438663]
- CLB4 acts in regulation of mitotic spindle assembly [genetic interaction: PMID 8319908]
- CLB4 acts in G2/M transition of mitotic cell cycle [mutant phenotype: PMID 1427070]
Other statements:
- CLB4 (located in cytoplasm) [direct assay: PMID 12972503]
- CLB4 (located in nucleus) [direct assay: PMID 12972503]